Pathway: phosphatidylglycerol biosynthesis
Organism: Staphylococcus aureus (strain N315)

Class: Phospholipid metabolism

Sub-pathway: phosphatidylglycerol from CDP-diacylglycerol
Step 1 of 2: CDP-diacylglycerol--glycerol-3-phosphate 3-phosphatidyltransferase, gene pgsA (SA1126), UniProt P63756, EC 2.7.8.5
  a CDP-1,2-diacyl-sn-glycerol + sn-glycerol 3-phosphate = a 1,2-diacyl-sn-glycero-3-phospho-(1'-sn-glycero-3'-phosphate) + CMP + H(+) [RHEA:12593]
  Location: Cell membrane; Multi-pass membrane protein
  Function: This protein catalyzes the committed step to the synthesis of the acidic phospholipids.
